Plcg1 (MGI:MGI:97615)
GO-CAM causal activity model. Organism: Mus musculus.

Annotated activities:
- Plcg1 has glutamate receptor binding; input Grin2b [physical interaction: PMID 16710293]
- Plcg1 acts causally upstream of or within in utero embryonic development [mutant phenotype: PMID 11744703]
- Plcg1 acts causally upstream of or within T cell receptor signaling pathway [direct assay: PMID 15728238]
- Plcg1 has protein binding; input PR:000049793 [physical interaction: PMID 27609517]
- Plcg1 has protein binding; input Lcp2 [physical interaction: PMID 15599401]
- Plcg1 has protein binding [physical interaction: PMID 27609517]
Other statements:
- Plcg1 (located in cell-cell junction) [direct assay: PMID 23793062]
- Plcg1 (located in cytoplasm) [sequence orthology: PMID 15702972]